INCENP
Type: protein
Organism: Homo sapiens
Identifier: Q9NQS7
Protein name: Inner centromere protein

Targets:
- INCENP up-regulates the activity of AURKA by binding. PMID 16824953
- INCENP up-regulates AURKB by binding. PMID 12925766
- INCENP is a component of CPC (complex). PMID 23175282